MNXR173979: assimilatory nitrate reductase

Reaction: nitrite (MNXM107) + 2 Oxidized-ferredoxins (MNXM588581) + H2O (WATER) = 2 H(+) (MNXM1) + 2 Reduced-ferredoxins (MNXM681091) + nitrate (MNXM732398)
Mass and charge balanced.
Compounds:
- nitrite (MNXM107; chebi:16301), NO2, charge -1, SMILES O=N[O-]
- Oxidized-ferredoxins (MNXM588581; seedM:cpd27757), Fe2S2*8, charge 6, SMILES [*][*][Fe+3]1([*][*])S[Fe+3]([*][*])([*][*])S1
- H2O (WATER; mnx:WATER), H2O, charge 0, SMILES [H]O[H]
- H(+) (MNXM1; mnx:PROTON), H, charge 1, SMILES [H+]
- Reduced-ferredoxins (MNXM681091; seedM:cpd28082), Fe2S2*8, charge 5, SMILES [*][*][Fe+2]1([*][*])S[Fe+3]([*][*])([*][*])S1
- nitrate (MNXM732398; chebi:17632), NO3, charge -1, SMILES O=[N+]([O-])[O-]
EC numbers: 1.7.7.2 (ferredoxin--nitrate reductase)

The same reaction in each source database:
- ModelSEED rxn17266 (assimilatory nitrate reductase; 1.7.7.2-RXN.c; assimilatory ferredoxin-nitrate reductase; ferredoxin-nitrate reductase; nitrate (ferredoxin) reductase; nitrite:ferredoxin oxidoreductase): H2O + Nitrite + 2 Oxidized-ferredoxins = 3 H+ + Nitrate + 2 Reduced-ferredoxins
